glycosylphosphatidylinositol anchor biosynthesis (mammalia)

Organism: Homo sapiens
Source: HumanCyc (gene list; steps from MetaCyc)

Genes (26): BLTP1, DPM1, DPM2, DPM3, GPAA1, PIGA, PIGB, PIGC, PIGF, PIGG, PIGH, PIGK, PIGL, PIGM, PIGN, PIGO, PIGP, PIGQ, PIGS, PIGT, PIGU, PIGV, PIGW, PIGX, PIGY, PISD

Identifier: PWY-8600
